RHOA GTPase cycle

Organism: Homo sapiens
Source: Reactome R-HSA-8980692

Parent pathway: RHO GTPase cycle

This pathway catalogues RHOA guanine nucleotide exchange factors (GEFs), GTPase activator proteins (GAPs), GDP dissociation inhibitors (GDIs) and RHOA effectors. RHOA is one of the three best characterized RHO GTPases, the other two being RAC1 and CDC42, and is the founding member of the RHO GTPase family (Zhou and Zheng 2013). RHOA regulates the cytoskeleton and cell contractility (Lessey et al. 2012), thus playing a role in a number of cellular functions, such as adhesion, migration, survival, division, vesicle trafficking and gene expression (Zhou and Zheng 2013). RHOA-regulated processes are involved in mechanotransduction (Lessey et al. 2012; Marjoram et al. 2014), neuronal development (Zhou and Zheng 2013; Fujita and Yamashita 2014; Hu and Selzer 2017), immune system development (Zhou and Zheng 2013; Ricker et al. 2016; Bros et al. 2019), and cardiovascular regulation (Zhou and Zheng 2013; Cai et al. 2016; Shimokawa et al. 2016). RHOA mutations are frequently found in cancer (Kataoka and Ogawa 2016). Toxins of numerous pathogens target RHOA to hijack the host cytoskeleton (Jamilloux et al. 2018).
PMID: 24467208, 28553321, 26556565, 25374504, 26838319, 27693615, 22931484, 31319592, 29718184, 27785353, 32203420, 24202176

Steps, following the curated links (steps without a link are placed after those that make their inputs):

Step 1: RHOA GEFs activate RHOA
The following guanine nucleotide exchange factors (GEFs) were shown to bind RHOA and catalyze GDP to GTP exchange on RHOA, resulting in formation of the active RHOA:GTP complex (the high throughput study by Bagci et al. 2020 looked at preferential binding of GEFs to nucleotide-free RHOA mutant compared to wild type RHOA but did not examine guanine nucleotide exchange):
AKAP13 (Zheng et al. 1995; Müller et al. 2020; supported by Bagci et al. 2020)
ARHGEF1 (Hart et al. 1996; Jaiswal et al. 2011; Jaiswal et al. 2013; Toffali et al. 2017; Müller et al. 2020; supported by Bagci et al. 2020)
ARHGEF2 (Krendel et al. 2002; Müller et al. 2020; supported by Bagci et al. 2020)
ARHGEF3 (Arthur et al. 2002; Sloan et al. 2012; Müller et al. 2020)
ARHGEF5 (Xie et al. 2005; Wang et al. 2009; supported by Bagci et al. 2020)
ARHGEF10 (Mohl et al. 2006; Aoki et al. 2009; Müller et al. 2020)
ARHGEF11 (Rümenapp et al. 1999; Jaiswal et al. 2011; Jaiswal et al. 2013; Müller et al. 2020; supported by Bagci et al. 2020)
ARHGEF12 (Reuther et al. 2001; Jaiswal et al. 2011; Jaiswal et al. 2013; Müller et al. 2020; supported by Bagci et al. 2020)
ARHGEF15 (Fukushima et al. 2016; Müller et al. 2020)
ARHGEF17 (Rümenapp et al. 2002; Mitin et al. 2012; Müller et al. 2020; supported by Bagci et al. 2020)
ARHGEF19 (Wang et al. 2004; Müller et al. 2020)
ARHGEF25 (Sloan et al. 2012; Müller et al. 2020)
ARHGEF28 (van Horck et al. 2001; Jaiswal et al. 2011; Jaiswal et al. 2013; Müller et al. 2020)
ECT2 (Tatsumoto et al. 1999; Müller et al. 2020; supported by Bagci et al. 2020)
MCF2 (Sloan et al. 2012; Jaiswal et al. 2013; Müller et al. 2020)
NET1 (Alberts and Treisman 1998; Müller et al. 2020)
NGEF (Zhang et al. 2007; Müller et al. 2020; supported by Bagci et al. 2020)
OBSCN (Ford Speelman et al. 2009)
PLEKHG5 (de Toledo et al. 2001; Liu and Horowitz 2006; Müller et al. 2020)
PLEKHG6 (Müller et al. 2020)
RASGRF2 (Müller et al. 2020)
TRIO (TRIO and KALRN possess two GEF domains, the N-terminal GEF1 and the C-terminal GEF2; Debant et al. 1996 demonstrated activation of RHOA by the C-terminal GEF2 domain of TRIO, while Peurois et al. 2017 demonstrated activation of RHOA by the N-terminal GEF1 domain of TRIO in the presence of membranes, Williams et al. 2007 showed that in C-elegans GNAQ-mediated activation of TRIO results in RHOA activation that drived locomotion and egg laying, and Bagci et al. 2020 reported binding of inactive RHOA mutant to the full-length TRIO; Debant et al. 1996 and Jaiswal et al. 2013 showed that the N-terminal GEF1 domain of TRIO does not activate RHOA; Müller et al. 2020 detected no activation of RHOA in the presence of full-length TRIO, but in this study HEK293 cells were used, which were previously shown by Williams et al. 2007 to have a low TRIO-activation ability downstream of GNAQ)
VAV1 (Heo et al. 2005; Müller et al. 2020)
VAV2 (Heo et al. 2005; Sloan et al. 2012; Schuebel et al. 1998; Jaiswal et al. 2013; Müller et al. 2020; supported by Bagci et al. 2020)
VAV3 (Movilla and Bustelo 1999, Sachdev et al. 2002; Müller et al. 2020)
They are annotated as RHOA GEF set members.
The following GEFs were shown to bind and activate RHOA in some but not all studies, or have not been sufficiently studied, and are annotated as candidate RHOA GEFs:
ABR (Chuang et al. 1995, Manser et al. 1998: activation of RHOA; Müller et al. 2020: no activation of RHOA)
ARHGEF4 (Müller et al. 2020: activation of RHOA; Gotthardt and Ahmadian 2007, Anderson and Hamann 2012, Jaiswal et al. 2013: no activation of RHOA)
ARHGEF7 (Manser et al. 1998: activation of RHOA; Jones and Katan 2007, Müller et al. 2020: no activation of RHOA; Bagci et al. 2020: no binding to RHOA)
ARHGEF10L (Winkler et al. 2005: activation of RHOA; Müller et al. 2020: no activation of RHOA)
ARHGEF18 (Niu et al. 2003, Blomquist et al. 2000: activation of RHOA; Müller et al. 2020: no activation of RHOA)
ARHGEF40 (Curtis et al. 2004: activation of RHOA; Müller et al. 2020: no activation of RHOA; Bagci et al. 2020: no binding to RHOA)
BCR (Chuang et al. 1995: activation of RHOA; Bagci et al. 2020: binding to RHOA; Müller et al. 2020: no activation of RHOA)
DEF6 (Mavrakis et al. 2004: probable GEF, in vitro GEF activity not tested)
DOCK2 (Toffali et al. 2017: inconclusive; Müller et al. 2020: no activation of RHOA)
FARP1 (Koyano et al. 2001: activation of RHOA; Müller et al. 2020: no activation of RHOA; Bagci et al. 2020: inconclusive binding to RHOA)
KALRN (Penzes et al. 2001: the C-terminal GEF2 domain of KALRN binds RHOA and activates it, although activation was not demonstrated in vitro, while the N-terminal GEF1 domain of KALRN does not bind to RHOA; Wu et al. 2013: no effect on RHOA activity in mice with heterozygous Kalrn gene knockout; Müller et al. 2020: no activation of RHOA by full-length KALRN)
MCF2L (Whitehead et al. 1999, Sloan et al. 2012, Jaiswal et al. 2013, Müller et al. 2020: activation of RHOA; Bagci et al. 2020: no binding to RHOA)
PLEKHG3 (Bagci et al. 2020: binding to RHOA, RHOA activation not tested; Müller et al. 2020: no activation of RHOA)
PLEKHG4 (Gupta et al. 2013: activation of RHOA; Müller et al. 2020: no activation of RHOA; Bagci et al. 2020: no binding to RHOA)
PREX1 (Jaiswal et al. 2013: activation of RHOA; Marei et al. 2016, Müller et al. 2020: no activation of RHOA)
PREX2 (Müller et al. 2020: activation of RHOA; Joseph and Norris 2005: no activation of RHOA)
TIAM1 (Michiels et al. 1995: activation of RHOA; Jaiswal et al. 2013, Müller et al. 2020: no activation of RHOA; Bagci et al. 2020: no binding to RHOA)
The following GEFs do not act on RHOA or have been reported to not bind to RHOA, as indicated, without testing for activity:
ALS2 (Müller et al. 2020)
ARHGEF6 (Ramakers et al. 2012; Müller et al. 2020)
ARHGEF9 (Reid et al. 1999; Jaiswal et al. 2013; Müller et al. 2020)
ARHGEF16 (Hiramoto Yamaki et al. 2010; Müller et al. 2020; no binding to RHOA by Bagci et al. 2020)
ARHGEF26 (Ellerbroek et al. 2004; Müller et al. 2020; no binding to RHOA by Bagci et al. 2020)
ARHGEF39 (Müller et al. 2020)
DNMBP (Jaiswal et al. 2013; Müller et al. 2020; no binding to RHOA by Bagci et al. 2020)
DOCK1 (Côté and Vuori 2002; Müller et al. 2020; no binding to RHOA by Bagci et al. 2020)
DOCK3 (Müller et al. 2020)
DOCK4 (Müller et al. 2020; no binding to RHOA by Bagci et al. 2020)
DOCK5 (Müller et al. 2020; no binding to RHOA by Bagci et al. 2020)
DOCK6 (Müller et al. 2020; no binding to RHOA by Bagci et al. 2020)
DOCK7 (Müller et al. 2020; no binding to RHOA byBagci et al. 2020)
DOCK8 (Müller et al. 2020; no binding to RHOA by Bagci et al. 2020)
DOCK9 (Ruiz Lafuente et al. 2015; Müller et al. 2020; no binding to RHOA by Bagci et al. 2020)
DOCK10 (Ruiz Lafuente et al. 2015; Müller et al. 2020; no binding to RHOA by Bagci et al. 2020)
DOCK11 (Ruiz Lafuente et al. 2015; Müller et al. 2020; no binding to RHOA by Bagci et al. 2020)
ECT2L (Müller et al. 2020)
FARP2 (Kubo et al. 2002; Müller et al. 2020);
FGD1 (Olson et al. 1996; Müller et al. 2020)
FGD2 (Huber et al. 2008; Müller et al. 2020)
FGD3 (Müller et al. 2020)
FGD5 (Müller et al. 2020)
FGD6 (Müller et al. 2020)
FGD4 (Umikawa et al. 1999; Müller et al. 2020)
GNA13 (Teo et al. 2016)
ITSN1 (Hussain et al. 2001; Jaiswal et al. 2013; Müller et al. 2020)
ITSN2 (Müller et al. 2020)
MCF2L2 (Müller et al. 2020)
PLEKHG1 (Abiko et al. 2015; Müller et al. 2020; no binding to RHOA by Bagci et al. 2020)
PLEKHG2 (Ueda et al. 2008; Müller et al. 2020; no binding to RHOA by Bagci et al. 2020)
PLEKHG4B (Müller et al. 2020)
SOS1 (Nimnual et al. 1998; Müller et al. 2020)
SOS2 (Nimnual et al. 1998; Müller et al. 2020)
SPATA13 (Hamann et al. 2007; Kawasaki et al. 2007; Bristow et al. 2009; Müller et al. 2020)
SWAP70 (Ocana Morgner et al. 2009; no binding to RHOA by Bagci et al. 2020)
TIAM2 (Müller et al. 2020)
Inputs: GTP [cytosol] + RHOA:GDP [plasma membrane]
Outputs: GDP [cytosol] + RHOA:GTP [plasma membrane]
Catalysed by: RHOA GEFs [cytosol], guanyl-nucleotide exchange factor activity
Where:
  RHOA:GDP = complex of GDP, RhoA
  RHOA:GTP = complex of GTP, RhoA
  RHOA GEFs = any of AKAP13, ARHGEF1, ARHGEF10, ARHGEF11, ARHGEF12, ARHGEF15, ARHGEF17, ARHGEF19, ARHGEF2, ARHGEF25, ARHGEF28, ARHGEF3, ARHGEF5, Ect2, MCF2, NET1, NGEF, OBSCN, PLEKHG5, PLEKHG6, RasGRF2, TRIO, VAV1, VAV3, VAV2, ABR, ARHGEF4, ARHGEF7, ARHGEF10L, ARHGEF18, ARHGEF40, Bcr, DEF6, DOCK2, FARP1, KALRN, MCF2L, PLEKHG3, PLEKHG4, PREX1, PREX2, Tiam1
PMID: 9822605, 7721814, 26887924, 12071859, 32203420, 17942708, 12351724, 11058585, 17599059, 22911862, 23255595, 27145964, 10579713, 27424208, 11884391, 10523675, 15485661, 7753201, 7479768, 18802007, 16896804, 10526156, 28196833, 25862245, 17562871, 9659915, 21989057, 8643598, 12432077, 18838382, 11373293, 23288169, 11912491, 15107133, 20679435, 25795300, 23572525, 19934221, 15133129, 15850391, 19605563, 15601624, 8810315, 19635168, 21454492, 22673745, 9438849, 10559246, 31871319, 27986909, 17145773, 11704860, 22004470, 16467373, 14512443, 18045877, 11584276, 10523665, 15023524, 10464238, 19713215, 9670022, 15897194, 17702745, 11606631, 11085924, 17214551, 16112081, 8994827, 12221096, 11680691
Next: step 6, step 2, step 4

Step 2: RHOA:GTP translocates to the ER membrane
RHOA localizes to both plasma membrane and endoplasmic reticulum membrane (Cussac et al. 1996). The mechanism of RHOA intracellular trafficking has not been elucidated.
Inputs: RHOA:GTP [plasma membrane]
Outputs: RHOA:GTP [endoplasmic reticulum membrane]
PMID: 8807639
Next: step 3

Step 3: RHOA binds effectors at the ER membrane
Kinectin, a kinesin anchor involved in kinesin mediated vesicle motility, interacts with the GTP bound (active) form of RHOA (Hotta et al. 1996, Alberts et al. 1998, Vignal et al. 2001).
The following endoplasmic reticulum proteins have been identified as putative RHOA effectors in the high throughput screen by Bagci et al. and are annotated as candidate RHOA effectors:
ATP6AP1 (Bagci et al. 2020)
BCAP31 (Bagci et al. 2020)
CCDC115 (Bagci et al. 2020)
DDRGK1 (Bagci et al. 2020)
EMC3 (Bagci et al. 2020)
LBR (Bagci et al. 2020)
LMAN1 (Bagci et al. 2020)
MACO1 (Bagci et al. 2020)
PGRMC2 (Bagci et al. 2020)
STX5 (Bagci et al. 2020)
TEX2 (Bagci et al. 2020)
TMEM87A (Bagci et al. 2020)
VAPB (Bagci et al. 2020)
YKT6 (Bagci et al. 2020)
Inputs: RHOA endoplasmic reticulum effectors + RHOA:GTP
Outputs: RHOA:GTP:RHOA endoplasmic reticulum effectors
Compartment: endoplasmic reticulum membrane
Where:
  RHOA endoplasmic reticulum effectors = any of KTN1 dimer, ATP6AP1, BCAP31, CCDC115 (VMA22), DDRGK1, EMC3, LBR, LMAN1, MACO1, PGRMC2, STX5, TEX2, TMEM87A, VAPB, PalmC-YKT6
  KTN1 dimer = complex of 2 KTN1
  PalmC-YKT6: with S-palmitoyl-L-cysteine at 194
  RHOA:GTP:RHOA endoplasmic reticulum effectors = complex of RHOA endoplasmic reticulum effectors, RHOA:GTP
PMID: 31871319, 11689693, 8769096, 9535835

Step 4: RHOA GAPs stimulate RHOA GTPase activity
The following GTPase activating proteins (GAPs) were shown to bind RHOA and stimulate its GTPase activity, resulting in GTP to GDP hydrolysis and conversion of the active RHOA:GTP complex into the inactive RHOA:GDP complex (the high throughput study by Bagci et al. 2020 looked at preferential binding of GAPs to active RHOA mutant compared to wild type RHOA but did not examine activation of GTPase activity):
ARHGAP5 (Burbelo et al. 1995; Kusama et al. 2006; Amin et al. 2016; Müller et al. 2020; supported by Bagci et al. 2020)
ARHGAP6 (Prakash et al. 2000; Müller et al. 2020)
ARHGAP8 (Lua and Low 2004; Müller et al. 2020)
ARHGAP10 (Shibata et al. 2001; Müller et al. 2020)
ARHGAP11A (Lawson et al. 2016; Müller et al. 2020)
ARHGAP11B (Müller et al. 2020)
ARHGAP19 (David et al. 2014; Müller et al. 2020)
ARHGAP20 (Müller et al. 2020)
ARHGAP21 (Sousa et al. 2005; Lazarini et al. 2013; Müller et al. 2020; supported by Bagci et al. 2020)
ARHGAP23 (Müller et al. 2020)
ARHGAP26 (Hildebrand et al. 1996; Sheffield et al. 1999; Amin et al. 2016; Müller et al. 2020)
ARHGAP28 (Yeung et al. 2014; Müller et al. 2020)
ARHGAP29 (Saras et al. 1997; Müller et al. 2020; supported by Bagci et al. 2020)
ARHGAP30 (Naji et al. 2011; Müller et al. 2020)
ARHGAP40 (Müller et al. 2020)
DLC1 (Healy et al. 2008; Amin et al. 2016; Müller et al. 2020)
GMIP (Aresta et al. 2002; Müller et al. 2020)
HMHA1 (de Kreuk et al. 2013)
MYO9A (Handa et al. 2013; Omelchenko and Hall 2012; Müller et al. 2020; supported by Bagci et al. 2020)
MYO9B (Post et al. 1998; Graf et al. 2000; Kong et al. 2015; Müller et al. 2020; supported by Bagci et al. 2020)
TAGAP (Bauer et al. 2005; Müller et al. 2020)
The following GAPs were shown to bind RHOA and stimulate its GTPase activity in some but not all studies and are annotated as candidate RHOA GAPs:
ABR (Bagci et al. 2020: binding to active RHOA; Chuang et al. 1995, Amin et al. 2016, Müller et al. 2020: no activation of RHOA GTPase activity)
ARAP1 (Miura et al. 2002: activation of RHOA GTPase activity; Müller et al. 2020: no activation of RHOA GTPase activity)
ARAP2 (Müller et al. 2020: activation of RHOA GTPase activity; Yoon et al. 2006: no activation of RHOA GTPase activity; Bagci et al. 2020: no binding to active RHOA)
ARAP3 (Krugmann et al. 2002: activation of RHOA GTPase activity; Müller et al. 2020: no activation of RHOA GTPase activity; Bagci et al. 2020: no binding to active RHOA)
ARHGAP1 (Zhang and Zheng 1998, Amin et al. 2016, Müller et al. 2020: activation of RHOA GTPase activity; Bagci et al. 2020: binding to active RHOA; Yang et al. 2006, Li et al. 2009: no activation of RHOA GTPase activity)
ARHGAP4 (Vogt et al. 2007: activation of RHOA GTPase activity; Müller et al. 2020: no activation of RHOA GTPase activity)
ARHGAP9 (Furukawa et al. 2001: activation of RHOA GTPase activity; Müller et al. 2020: no activation of RHOA GTPase activity)
ARHGAP18 (Maeda et al. 2011: activation of RHOA GTPase activity; Müller et al. 2020: no activation of RHOA GTPase activity)
ARHGAP22 (Müller et al. 2020: activation of RHOA GTPase activity; Mori et al. 2014: no activation of RHOA GTPase activity)
ARHGAP24 (Su et al. 2004: activation of RHOA GTPase activity; Lavelin and Geiger 2005, Ohta et al. 2006, Müller et al. 2020: no activation of RHOA GTPase activity)
ARHGAP31 (Müller et al. 2020: activation of RHOA GTPase activity; Tcherkezian et al. 2006: no activation of RHOA GTPase activity; Bagci et al. 2020: no binding to active RHOA)
ARHGAP32 (Nakazawa et al. 2003: activation of RHOA GTPase activity; Bagci et al. 2020: binding to active RHOA; Müller et al. 2020: no activation of RHOA GTPase activity)
ARHGAP35 (Levay et al. 2009, Amin et al. 2016; Müller et al. 2020: activation of RHOA GTPase activity; Bagci et al. 2020: no binding to active RHOA)
ARHGAP39 (Bagci et al. 2020: binding to active RHOA; Lundstrom et al. 2004, Müller et al. 2020: no activation of RHOA GTPase activity)
ARHGAP42 (Bai et al. 2013, Luo et al. 2017, Bai et al. 2017: activation of RHOA GTPase activity; Bagci et al. 2020: no binding to active RHOA)
ARHGAP44 (Raynaud et al. 2014: activation of RHOA GTPase activity; Müller et al. 2020: no activation of RHOA GTPase activity)
BCR (Zhang and Zheng 1998: activation of RHOA GTPase activity; Bagci et al. 2020: binding to active RHOA; Chuang et al. 1995, Müller et al. 2020: no activation of RHOA GTPase activity),
DEPDC1B (Bagci et al. 2020: binding to active RHOA; Wu et al. 2015, Müller et al. 2020: no activation of RHOA GTPase activity)
FAM13A (Li et al. 2015: activation of RHOA GTPase activity; Müller et al. 2020: no activation of RHOA GTPase activity)
OPHN1 (Elvers et al. 2012, Amin et al. 2016: activation of RHOA GTPase activity; Müller et al. 2020: no activation of RHOA GTPase activity; Bagci et al. 2020: no binding to active RHOA)
PIK3R1 (Bagci et al. 2020: binding to active RHOA; Müller et al. 2020: no activation of RHOA GTPase activity)
PIK3R2 (Bagci et al. 2020: binding to active RHOA; Müller et al. 2020: no activation of RHOA GTPase activity)
RACGAP1 (Toure et al. 1998; Amin et al. 2016: activation of RHOA GTPase activity; Müller et al. 2020: no activation of RHOA GTPase activity; Bagci et al. 2020: no binding to active RHOA)
SRGAP1 (Wong et al. 2001: activation of RHOA GTPase activity; Müller et al. 2020: no activation of RHOA GTPase activity)
STARD8 (Kawai et al. 2007, Müller et al. 2020: activation of RHOA GTPase activity; Amin et al. 2016: no activation of RHOA GTPase activity)
STARD13 (Ching et al. 2003, Leung et al. 2005, Müller et al. 2020: activation of RHOA GTPase activity; Amin et al. 2016: no activation of RHOA GTPase activity)
The following GAPs do not act on RHOA or were shown to not bind to active RHOA without testing for activation of RHOA GTPase activity:
ARHGAP12 (Müller et al. 2020; Bagci et al. 2020: no binding to RHOA)
ARHGAP15 (Seoh et al. 2003; Müller et al. 2020)
ARHGAP17 (Richnau and Aspenstrom 2001; Amin et al. 2016; Müller et al. 2020; Bagci et al. 2020: no binding to RHOA)
ARHGAP25 (Csepanyi Komi et al. 2012; Müller et al. 2020)
ARHGAP27 (Sakakibara et al. 2004; Müller et al. 2020)
ARHGAP33 (Liu et al. 2006; Müller et al. 2020)
ARHGAP36 (Müller et al. 2020)
ARHGAP45 (Müller et al. 2020)
CHN1 (Ahmed et al. 1994; Müller et al. 2020)
CHN2 (Caloca et al. 2003; Müller et al. 2020)
DEPDC1 (Müller et al. 2020)
FAM13B (Müller et al. 2020)
INPP5B (Müller et al. 2020)
OCRL (Lichter Konecki et al. 2006; Erdmann et al. 2007; Müller et al. 2020; Bagci et al. 2020: no binding to active RHOA)
RALBP1 (Jullien Flores et al. 1995; Müller et al. 2020)
SH3BP1 (Müller et al. 2020)
SRGAP2 (Mason et al. 2011; Müller et al. 2020; Bagci et al. 2020: no binding to active RHOA)
SRGAP3 (Endris et al. 2002; Müller et al. 2020)
SYDE1 (Müller et al. 2020; Bagci et al. 2020: no binding to active RHOA)
SYDE2 (Müller et al. 2020)
Inputs: RHOA:GTP [plasma membrane] + H2O [cytosol]
Outputs: Pi [cytosol] + RHOA:GDP [plasma membrane]
Catalysed by: RHOA GAPs [cytosol], GTPase activator activity
Where:
  RHOA GAPs = any of ARHGAP5, ARHGAP6, ARHGAP8, ARHGAP10, ARHGAP11A, ARHGAP11B, ARHGAP19, ARHGAP20, ARHGAP21, ARHGAP23, ARHGAP26, ARHGAP28, ARHGAP29, ARHGAP30, ARHGAP40, DLC1, Gmip, HMHA1 (ARHGAP45), MYO9A, MYO9B, TAGAP, ABR, ARAP1, ARAP2, ARAP3, ARHGAP1, ARHGAP4, ARHGAP9, ARHGAP18, ARHGAP22, ARHGAP24, ARHGAP31, ARHGAP32, ARHGAP35, ARHGAP39, ARHGAP42, ARHGAP44, Bcr, Depdc1B, FAM13A, OPHN1, PIK3R1, PIK3R2, RACGAP1, SRGAP1, STARD8, STARD13
PMID: 24335996, 17976533, 21565175, 32203420, 25704760, 26529257, 12877655, 12650940, 16184169, 16777452, 15611138, 15342493, 27481945, 11804590, 11431473, 7479768, 9548756, 25211221, 9305890, 7673236, 16862148, 21148482, 16217026, 19494238, 16914516, 8537347, 11672528, 24352656, 26371245, 16116428, 22096251, 10232922, 21865595, 16777849, 9497316, 11207612, 12531887, 16519628, 28112683, 11432776, 11804589, 16776779, 27216196, 17804252, 22298643, 31871319, 22305756, 28584191, 12093360, 23870313, 24933155, 15302923, 17765681, 8649427, 15064355, 19673492, 12195014, 23200924, 10699171, 12857875, 24259668, 8021274, 17932950, 17077126, 11396949, 24086303, 9490638

Step 5: GDIs block activation of RHOA
The following GDP dissociation inhibitors (GDIs) bind to RHOA and inhibit its activation:
ARHGDIA (Boulter et al. 2010; Man et al. 2010; Gupta et al. 2013)
ARHGDIB (Watanabe et al. 2012)
ARHGDIG was shown to bind to RHOA by Adra et al. 1997, but no binding and no RHOA inhibition was detected by Zalcman et al. 1996. ARHGDIG is annotated as a candidate RHOA GDI.
Inputs: ARHGDIA,ARHGDIB [cytosol] + RHOA:GDP [plasma membrane]
Outputs: RHOA GDIs:RHOA:GDP [cytosol]
Where:
  ARHGDIA,ARHGDIB = any of ARHGDIA, ARHGDIB
  RHOA GDIs:RHOA:GDP = complex of ARHGDIA,ARHGDIB, RHOA:GDP
PMID: 21936715, 20400958, 20628200, 9113980, 8939998, 23434736

Step 6: RHOA binds effectors at the plasma membrane
In its GTP bound active form, plasma membrane associated RHOA (or constitutively active RHOA mutant in the high throughput study by Bagci et al. 2020) binds to the following effectors:
ANLN (Piekny and Glotzer 2008; Budnar et al. 2019; Bagci et al. 2020)
CIT (Madaule et al. 1995; Bagci et al. 2020) and its neuron specific splicing isoform CIT 3 (Di Cunto et al. 1998)
DAAM1 (Aspenstrom et al. 2006; Higashi et al. 2008)
DIAPH1 (Otomo et al. 2005; Higashi et al. 2008; Lammers et al. 2008; Gao et al. 2009; Li and Sewer 2010; Bagci et al. 2020)
DIAPH3 (Alberts et al. 1998; Watanabe et al. 2010; Staus et al. 2011; Chen et al. 2017; Bagci et al. 2020)
IQGAP1 (Casteel et al. 2012)
PKN1 (Maesaki et al. 1999; Hutchinson et al. 2011; Hutchinson et al. 2013)
PKN2 (Hutchinson et al. 2013; Bagci et al. 2020)
PKN3 (Hutchinson et al. 2013)
PLD1 (Hammond et al. 1997; Yamazaki et al. 1999)
RHPN1 (Watanabe et al. 1996; Peck et al. 2002)
RHPN2 (Peck et al. 2002)
ROCK1 (Ishizaki et al. 1996; Leung et al. 1996; Bagci et al. 2020)
ROCK2 (Leung et al. 1996; Bagci et al. 2020)
RTKN (Reid et al. 1996; Fu et al. 2000)
SLK (Bagci et al. 2020: interaction and activation of SLK downstream of RHOA confirmed in detail)
STK10 (Bagci et al. 2020: interaction corroborated by additional experimental methods)
The following putative RHOA effectors are annotated as candidates either because of opposing findings reported by different studies or because their binding to RHOA was only shown in the context of constitutively active RHOA mutant in the high throughput screen by Bagci et al. 2020:
AAAS (Bagci et al. 2020)
ABCD3 (Bagci et al. 2020)
ACBD5 (Bagci et al. 2020)
ACTC1 (Bagci et al. 2020)
ARHGAP1 (Bagci et al. 2020)
BCR (Bagci et al. 2020)
C1QBP (Bagci et al. 2020)
CAV1 (Bagci et al. 2020)
CAVIN1 (Bagci et al. 2020)
DEPDC1B (Bagci et al. 2020)
ERBIN (Bagci et al. 2020)
FAF2 (Bagci et al. 2020)
FLOT1 (Bagci et al. 2020)
FLOT2 (Bagci et al. 2020)
FMNL3 (Bagci et al. 2020: binding to RHOA; Vega et al. 2011: no binding to RHOA)
HMOX2 (Bagci et al. 2020)
IQGAP3 (Bagci et al. 2020)
JUP (Bagci et al. 2020)
MCAM (Bagci et al. 2020)
MYO9B (Bagci et al. 2020)
PCDH7 (Bagci et al. 2020)
SCFD1 (Bagci et al. 2020)
SNAP23 (Bagci et al. 2020)
SOWAHC (Bagci et al. 2020)
STBD1 (Bagci et al. 2020)
STOM (Bagci et al. 2020)
TFRC (Bagci et al. 2020)
TJP2 (Bagci et al. 2020)
TMPO (Bagci et al. 2020)
VAMP3 (Bagci et al. 2020)
VANGL1 (Bagci et al. 2020)
RHOA does not bind the following effectors:
CCDC187 (Bagci et al. 2020)
CDC42BPA (Leung et al. 1998)
CDC42BPB (Leung et al. 1998)
CDC42EP1 (Joberty et al. 1999)
CDC42EP2 (Joberty et al. 1999)
CDC42EP3 (Joberty et al. 1999)
CDC42EP4 (Joberty et al. 1999)
CDC42EP5 (Joberty et al. 1999)
FMNL2 (Kitzing et al. 2010)
IQGAP2 (Brill et al. 1996)
KIAA0355 (Bagci et al. 2020)
PLD2 (Kodaki and Yamashita 1997)
WAS (WASP) (Aspenstrom et al. 1996)
Inputs: RHOA plasma membrane effectors [cytosol] + RHOA:GTP [plasma membrane]
Outputs: RHOA:GTP:cytosolic RHOA effectors [plasma membrane]
Where:
  RHOA plasma membrane effectors = any of ANLN, CIT dimer, CIT-3 dimer, Daam1, DIAPH1 dimer, DIAPH3 dimer, 2xIQGAP1, PKN1, PKN2, PKN3, PLD1, RHPN1, RHPN2, Rock1, ROCK2, RTKN, SLK, STK10, AAAS(2-546), ABCD3, ACBD5, ACTC1, ARHGAP1, C1QBP, CAV1, CAVIN1, Depdc1B, ERBIN, FAF2, FLOT1, FLOT2, FMNL3 dimer, HMOX2, 2xIQGAP3, JUP, MCAM, MYO9B, PCDH7, SCFD1, SNAP23, SOWAHC, STBD1, STOM, TFRC(1-760), TJP2, TMPO, VAMP3, VANGL1
  CIT dimer = complex of 2 CIT
  CIT-3 dimer = complex of 2 CIT-3
  DIAPH1 dimer = complex of 2 DIAPH1
  DIAPH3 dimer = complex of 2 DIAPH3
  2xIQGAP1 = complex of 2 IQGAP1
  FMNL3 dimer = complex of 2 FMNL3
  2xIQGAP3 = complex of 2 IQGAP3
  RHOA:GTP:cytosolic RHOA effectors = complex of RHOA plasma membrane effectors, RHOA:GTP
PMID: 21699497, 9792683, 29146911, 8662891, 21351730, 18158243, 20030946, 9535835, 9418861, 8617235, 15866170, 10490598, 8543060, 31871319, 22992742, 20660154, 9013646, 10873388, 10619026, 24128008, 8816443, 8571126, 18218625, 9111050, 18829452, 31105010, 10037681, 20101212, 12221077, 16630611, 20591975, 9829970, 8756646

Genes (149): AAAS, ABCD3, ABR, ACBD5, ACTC1, AKAP13, ANLN, ARAP1, ARAP2, ARAP3, ARHGAP1, ARHGAP10, ARHGAP11A, ARHGAP11B, ARHGAP18, ARHGAP19, ARHGAP20, ARHGAP21, ARHGAP22, ARHGAP23, ARHGAP24, ARHGAP26, ARHGAP28, ARHGAP29, ARHGAP30, ARHGAP31, ARHGAP32, ARHGAP35, ARHGAP39, ARHGAP4, ARHGAP40, ARHGAP42, ARHGAP44, ARHGAP45, ARHGAP5, ARHGAP6, ARHGAP8, ARHGAP9, ARHGDIA, ARHGDIB, ARHGEF1, ARHGEF10, ARHGEF10L, ARHGEF11, ARHGEF12, ARHGEF15, ARHGEF17, ARHGEF18, ARHGEF19, ARHGEF2, ARHGEF25, ARHGEF28, ARHGEF3, ARHGEF4, ARHGEF40, ARHGEF5, ARHGEF7, ATP6AP1, BCAP31, BCR, C1QBP, CAV1, CAVIN1, CIT, DAAM1, DDRGK1, DEF6, DEPDC1B, DIAPH1, DIAPH3, DLC1, DOCK2, ECT2, EMC3, ERBIN, FAF2, FAM13A, FARP1, FLOT1, FLOT2, FMNL3, GMIP, HMOX2, IQGAP1, IQGAP3, JUP, KALRN, KTN1, LBR, LMAN1, MACO1, MCAM, MCF2, MCF2L, MYO9A, MYO9B, NET1, NGEF, OBSCN, OPHN1, PCDH7, PGRMC2, PIK3R1, PIK3R2, PKN1, PKN2, PKN3, PLD1, PLEKHG3, PLEKHG4, PLEKHG5, PLEKHG6, PREX1, PREX2, RACGAP1, RASGRF2, RHOA, RHPN1, RHPN2, ROCK1, ROCK2, RTKN, SCFD1, SLK, SNAP23, SOWAHC, SRGAP1, STARD13, STARD8, STBD1, STK10, STOM, STX5, TAGAP, TEX2, TFRC, TIAM1, TJP2, TMEM87A, TMPO, TRIO, VAMP3, VANGL1, VAPB, VAV1, VAV2, VAV3, VMA22, YKT6